# CDKN1B (cyclin dependent kinase inhibitor 1B)

Organism: Homo sapiens
Source: PhosphoSitePlus regulatory sites

Modified sites with a known effect (15):
- S2 O-GlcNAc: ______MsNVRVSNG | function: protein degradation; intracellular localization | process: cell cycle regulation; cell growth, induced | protein binding: Exportin-1 (induced) | note: translocated into the cytoplasm | PMID 27175940
- S10 phosphorylation: NVRVSNGsPSLERMD | function: protein degradation; molecular association, regulation; protein stabilization; intracellular localization; phosphorylation | process: cell cycle regulation; carcinogenesis, induced; cell motility, induced; cell adhesion, induced; transcription, altered; cell growth, induced; apoptosis, inhibited; cytoskeletal reorganization | protein binding: CTNNB1 (disrupted); Exportin-1 (induced) | note: migration and invasion, cytoplasmic localization; S-phase entry in E7 expressing cells | PMID 10831586; 11726503; 11889117; 12093740; 12119282; 12482975; 12529437; 12700233; 15579463; 16160006; 18272788; 19672859; 20851109; 21715331; 23230143; 25205104; 26223520; 26307683; 26528715; 27175940; 27197201; 33316141
- S12 phosphorylation: RVSNGSPsLERMDAR | function: intracellular localization | process: carcinogenesis, induced; apoptosis, inhibited | note: nuclear localization | PMID 33316141
- K73 sumoylation: NHKPLEGkYEWQEVE | domain CDI | function: intracellular localization | process: carcinogenesis, induced; cell growth, induced | PMID 28882106
- Y74 phosphorylation: HKPLEGKyEWQEVEK | domain CDI | function: protein degradation; molecular association, regulation; phosphorylation | process: cell cycle regulation | protein binding: CDK4 (disrupted); CCND1 (induced); CDK2 (disrupted); CDK4 (induced); CCNE1 (disrupted) | PMID 17254967; 18710949; 21423803; 22276948
- S83 phosphorylation: WQEVEKGsLPEFYYR | function: protein conformation | PMID 15034923
- Y88 phosphorylation: KGSLPEFyYRPPRPP | function: protein degradation; molecular association, regulation; ubiquitination; intracellular localization; protein conformation; activity, inhibited; phosphorylation | process: cell cycle regulation; carcinogenesis, induced; cell growth, induced | protein binding: SKP2 (induced); CDK2 (induced); CDK4 (disrupted); CDK2 (disrupted); CDK4 (induced) | PMID 16195327; 17254966; 17908796; 21423214; 21423803; 22276948; 33147476; 35247157; 37443738
- Y89 phosphorylation: GSLPEFYyRPPRPPK | function: molecular association, regulation; intracellular localization; activity, inhibited | process: cell cycle regulation | protein binding: CDK2 (induced); CDK4 (induced) | note: When phosphorylated at Y88 or Y89, p27 able to bind but was unable to inhibit cdk4 in vitro and in vivo. | PMID 16195327; 17908796
- K134 ubiquitylation: DTHLVDPkTDPSDSQ | function: protein degradation | process: cell cycle regulation | PMID 10318797; 19056892
- S140 phosphorylation: PKTDPSDsQTGLAEQ | function: protein stabilization | process: cell cycle regulation; cell growth, inhibited | PMID 27611996; 31959038
- K153 ubiquitylation: EQCAGIRkRPATDDS | function: protein degradation | process: cell cycle regulation | PMID 10318797; 19056892
- T157 phosphorylation: GIRKRPAtDDSSTQN | function: protein degradation; molecular association, regulation; intracellular localization; phosphorylation | process: cell cycle regulation; cell motility, induced; apoptosis, inhibited; transcription, induced; cytoskeletal reorganization; cell growth, altered | protein binding: KPNA1 (disrupted); 14-3-3 epsilon (induced); CCND1 (induced); CDK4 (induced); JAK2 (induced); 14-3-3 beta (induced); 14-3-3 theta (induced); KPNA5 (induced); 14-3-3 gamma (induced) | PMID 12244301; 12244302; 12244303; 15057270; 15579463; 15743786; 16790529; 18519679; 18570873; 18593906; 18710949; 19118035; 22139837; 23707388; 25684140; 26684356; 26701207
- K165 ubiquitylation: DDSSTQNkRANRTEE | function: protein degradation; ubiquitination | process: cell cycle regulation; cell growth, induced | note: degrade Cdkn1b for optimal ?-selection associated proliferation | PMID 10318797; 19056892; 31451788
- T187 phosphorylation: NAGSVEQtPKKPGLR | function: protein degradation; protein stabilization; molecular association, regulation; ubiquitination; protein conformation | process: cell cycle regulation; carcinogenesis, induced; carcinogenesis, inhibited; cell growth, inhibited; apoptosis, induced; cell growth, induced | protein binding: CCND1 (induced); CDK2 (disrupted); CKS1 (induced); CUL1 (induced); CDK4 (induced); PIN1 (induced); SKP2 (induced); SKP1A (induced); RBX1 (induced) | PMID 10375532; 10781063; 10931950; 11726503; 12140288; 12700233; 16880511; 17053782; 17254966; 17409098; 18710949; 19204084; 19584057; 24336329; 27140628; 30976006; 32265224; 33574916; 34407842; 37639640
- T198 phosphorylation: PGLRRRQt_______ | function: protein degradation; protein stabilization; molecular association, regulation; ubiquitination; intracellular localization | process: cell cycle regulation; carcinogenesis, inhibited; apoptosis, induced; cell motility, induced; transcription, induced; cell growth, altered | protein binding: 14-3-3 sigma (induced); STMN1 (induced); 14-3-3 epsilon (induced); CDK2 (disrupted); CDK4 (induced); 14-3-3 eta (induced); JAK2 (induced); 14-3-3 theta (induced) | PMID 12042314; 14504289; 15280662; 15743786; 17053782; 17237771; 18570873; 18593906; 19672859; 21423803; 23707388; 25684140; 26307683; 27197201; 33755959; 35108359

Protein type: Cell cycle regulation; Inhibitor; Oncoprotein; Protein kinase, regulatory subunit
UniProt: P46527
